Caption: Major transcriptional regulatory networks of transcription factors involved in drought stress. Drought signal perception leads to activation of both abscisic acid (ABA)-dependent and ABA-independent pathways. In ABA-dependent pathway, accumulation of ABA leads to activation of sub class III SnRK2s through PYR/PYL/RCAR-PP2C receptor complex. Four transcription factors ABA-responsive element (ABRE) binding protein 1 (AREB1), AREB2, ABRE binding factor 3 (ABF3), and ABF1 are mainly phosphorylated through sub class III SnRK2s under drought stress and regulate most of the downstream genes by binding to the ABRE cis-element present in their promoter region. In addition to this, ABA also modulates the activity of MYB/MYCs, NACs, WRKYs, and NF-Y transcription factors. MYC2 and NAC proteins are also involved in JA signaling. ABA signal perception leads to induction of WRKY18 and WRKY40 and their product could bind to W-box present in WRKY60 and thereby induce it. DREB2A plays a pivotal role in ABA-independent gene expression regulation under drought stress. DREB2A expression is regulated by GRF7 under unstressed condition. Additionally, DRIPs regulate levels of DREB2A protein under unstressed condition. DREB2A also participate in gene expression regulation under heat stress. Three DREB1 proteins, DREB1A, DREB1B, and DREB1C are the key factors regulating gene expression under cold stress. Some NAC transcription factors also regulate gene expression in ABA-independent manner. Recently, it has been reported that AREB/ABFs can induce DREB2A and AREB/ABFs interact with DREB2A, based on these observations, ABA-dependent and ABA-independent pathways are thought to crosstalk under drought stress. Apart from this, some recent reports suggest a possible interaction between NACs and AREB/ABFs. Transcription factors and DNA-binding proteins are shown in colored ellipses. Dashed lines indicate possible although unconfirmed routes.
Paper: Transcriptional regulation of drought response: a tortuous network of transcriptional factors. Dhriti Singh, et al. Front Plant Sci. 2015;6:895. PMC4625044, F1
Pathway figure: Major transcriptional regulatory networks of transcription factors involved in drought stress
